APLP2
Type: protein
Organism: Homo sapiens
Identifier: Q06481
Protein name: Amyloid beta precursor like protein 2

Curated causal relations that act on it:
MAPK8 (Mitogen-activated protein kinase 8) up-regulates APLP2 by phosphorylation at Thr736 (VEVDPMLtPEERHLN).
  Evidence (PMID 14970211; Homo sapiens): Phosphorylation at the thr(668) residue of app (with respect to the numbering conversion for the app 695 isoform) and the thr(736) residue of aplp2 (with respect to the numbering conversion for the aplp2 763 isoform) in their cytoplasmic domains acts as a molecular switch for their protein-protein interaction and is implicated in neural function(s) and/or alzheimer's disease pathogenesis. Here we demonstrate that both app and aplp2 can be phosphorylated by jnk at the thr(668) and thr(736) residues, respectively, in response to cellular stress.

CDK1 (Cyclin-dependent kinase 1) acts, with unknown effect, on APLP2 by phosphorylation at Thr736 (VEVDPMLtPEERHLN).
  Evidence (PMID 9109675; Homo sapiens, brain): A cytoplasmic domain peptide from aplp2 is phosphorylated in vitro by protein kinase c and cdc2 kinase. Aplp2 is phosphorylated by cdc2 kinase at a site homologous to the cdc2 kinase site phosphorylated in app.

PRKCA (Protein kinase C alpha type) acts, with unknown effect, on APLP2 by phosphorylation at Thr723 (LRKRQYGtISHGIVE).
  Evidence (PMID 9109675; in vitro): We report here that a cytoplasmic domain peptide from APLP1 is phosphorylated in vitro by protein kinase C and that a cytoplasmic domain peptide from APLP2 is phosphorylated in vitro by protein kinase C and cdc2 kinase.